A mathematical model


Rules and equations
- d(fe1)/dt = 1 / tse * (-fe1 + heav(ve1 - w))
- d(se1)/dt = 1 / tse * (-se1 + fe1)
- d(fe2)/dt = 1 / tse * (-fe2 + heav(ve2 - w))
- d(se2)/dt = 1 / tse * (-se2 + fe2)
- d(fe3)/dt = 1 / tse * (-fe3 + heav(ve3 - w))
- d(se3)/dt = 1 / tse * (-se3 + fe3)
- d(fe4)/dt = 1 / tse * (-fe4 + heav(ve4 - w))
- d(se4)/dt = 1 / tse * (-se4 + fe4)
- d(fe5)/dt = 1 / tse * (-fe5 + heav(ve5 - w))
- d(se5)/dt = 1 / tse * (-se5 + fe5)
- d(fe6)/dt = 1 / tse * (-fe6 + heav(ve6 - w))
- d(se6)/dt = 1 / tse * (-se6 + fe6)
- d(fe7)/dt = 1 / tse * (-fe7 + heav(ve7 - w))
- d(se7)/dt = 1 / tse * (-se7 + fe7)
- d(fe8)/dt = 1 / tse * (-fe8 + heav(ve8 - w))
- d(se8)/dt = 1 / tse * (-se8 + fe8)
- d(fi1)/dt = 1 / tsi * (-fi1 + heav(vi1 - w))
- d(si1)/dt = 1 / tsi * (-si1 + fi1)
- d(fi2)/dt = 1 / tsi * (-fi2 + heav(vi2 - w))
- d(si2)/dt = 1 / tsi * (-si2 + fi2)
- d(ve1)/dt = (-minf(ve1)) * (ve1 - 0.5) - 26 * re1 * (ve1 + 0.95) - gce * ce1 * (ve1 - 1.2) - ghe * he1 * (ve1 + 0.95) - gsi * (ve1 + 0.75) * ali - gsee * (ve1 + 0) * se2 + ie
- d(re1)/dt = 1 / tre1 * (-re1 + rinf(ve1))
- d(ce1)/dt = 1 / 14 * (-ce1 + cinf(ve1))
- d(he1)/dt = 1 / 45 * (-he1 + 3 * ce1)
- d(ve2)/dt = (-minf(ve2)) * (ve2 - 0.5) - 26 * re2 * (ve2 + 0.95) - gce * ce2 * (ve2 - 1.2) - ghe * he2 * (ve2 + 0.95) - gsi * (ve2 + 0.75) * ali - gsee * (ve2 + 0) * (se1 + se3) + ie
- d(re2)/dt = 1 / tre2 * (-re2 + rinf(ve2))
- d(ce2)/dt = 1 / 14 * (-ce2 + cinf(ve2))
- d(he2)/dt = 1 / 45 * (-he2 + 3 * ce2)
- d(ve3)/dt = (-minf(ve3)) * (ve3 - 0.5) - 26 * re3 * (ve3 + 0.95) - gce * ce3 * (ve3 - 1.2) - ghe * he3 * (ve3 + 0.95) - gsi * (ve3 + 0.75) * ali - gsee * (ve3 + 0) * (se2 + se4) + ie
- d(re3)/dt = 1 / tre3 * (-re3 + rinf(ve3))
- d(ce3)/dt = 1 / 14 * (-ce3 + cinf(ve3))
- d(he3)/dt = 1 / 45 * (-he3 + 3 * ce3)
- d(ve4)/dt = (-minf(ve4)) * (ve4 - 0.5) - 26 * re4 * (ve4 + 0.95) - gce * ce4 * (ve4 - 1.2) - ghe * he4 * (ve4 + 0.95) - gsi * (ve4 + 0.75) * ali - gsee * (ve4 + 0) * (se3 + se5) + ie
- d(re4)/dt = 1 / tre4 * (-re4 + rinf(ve4))
- d(ce4)/dt = 1 / 14 * (-ce4 + cinf(ve4))
- d(he4)/dt = 1 / 45 * (-he4 + 3 * ce4)
- d(ve5)/dt = (-minf(ve5)) * (ve5 - 0.5) - 26 * re5 * (ve5 + 0.95) - gce * ce5 * (ve5 - 1.2) - ghe * he5 * (ve5 + 0.95) - gsi * (ve5 + 0.75) * ali - gsee * (ve5 + 0) * (se4 + se6) + ie
- d(re5)/dt = 1 / tre5 * (-re5 + rinf(ve5))
- d(ce5)/dt = 1 / 14 * (-ce5 + cinf(ve5))
- d(he5)/dt = 1 / 45 * (-he5 + 3 * ce5)
- d(ve6)/dt = (-minf(ve6)) * (ve6 - 0.5) - 26 * re6 * (ve6 + 0.95) - gce * ce6 * (ve6 - 1.2) - ghe * he6 * (ve6 + 0.95) - gsi * (ve6 + 0.75) * ali - gsee * (ve6 + 0) * (se5 + se7) + ie
- d(re6)/dt = 1 / tre6 * (-re6 + rinf(ve6))
- d(ce6)/dt = 1 / 14 * (-ce6 + cinf(ve6))
- d(he6)/dt = 1 / 45 * (-he6 + 3 * ce6)
- d(ve7)/dt = (-minf(ve7)) * (ve7 - 0.5) - 26 * re7 * (ve7 + 0.95) - gce * ce7 * (ve7 - 1.2) - ghe * he7 * (ve7 + 0.95) - gsi * (ve7 + 0.75) * ali - gsee * (ve7 + 0) * (se6 + se8) + ie
- d(re7)/dt = 1 / tre7 * (-re7 + rinf(ve7))
- d(ce7)/dt = 1 / 14 * (-ce7 + cinf(ve7))
- d(he7)/dt = 1 / 45 * (-he7 + 3 * ce7)
- d(ve8)/dt = (-minf(ve8)) * (ve8 - 0.5) - 26 * re8 * (ve8 + 0.95) - gce * ce8 * (ve8 - 1.2) - ghe * he8 * (ve8 + 0.95) - gsi * (ve8 + 0.75) * ali - gsee * (ve8 + 0) * se7 + ie
- d(re8)/dt = 1 / tre8 * (-re8 + rinf(ve8))
- d(ce8)/dt = 1 / 14 * (-ce8 + cinf(ve8))
- d(he8)/dt = 1 / 45 * (-he8 + 3 * ce8)
- d(vi1)/dt = (-minf(vi1)) * (vi1 - 0.5) - 26 * ri1 * (vi1 + 0.95) - gci * ci1 * (vi1 - 1.2) - gsi * (vi1 + 0.75) * si2 - gsei * (vi1 - 0) * ale
- d(ri1)/dt = 1 / tri1 * (-ri1 + rinf(vi1))
- d(ci1)/dt = 1 / 14 * (-ci1 + cinf(vi1))
- d(vi2)/dt = (-minf(vi2)) * (vi2 - 0.5) - 26 * ri2 * (vi2 + 0.95) - gci * ci2 * (vi2 - 1.2) - gsi * (vi2 + 0.75) * si1 - gsei * (vi2 - 0) * ale
- d(ri2)/dt = 1 / tri2 * (-ri2 + rinf(vi2))
- d(ci2)/dt = 1 / 14 * (-ci2 + cinf(vi2))
- ale = se1 + se2 + se3 + se4 + se5 + se6 + se7 + se8
- ali = si1 + si2
- n = (ve1 + ve2 + ve3 + ve4 + ve5 + ve6 + ve7 + ve8) / 8
- t = time

Functions
- max(x, y) = {x if x > y; otherwise y}
- min(x, y) = {x if x < y; otherwise y}
- heav(x) = {0 if x < 0; 0.5 if x = 0; 1 if x > 0}
- mod(x, y) = {x - y * ceiling(x / y) if x < 0 xor y < 0; otherwise x - y * floor(x / y)}
- cinf(v) = 8 * (v + 0.725)^2
- minf(v) = 17.8 + 47.6 * v + 33.8 * v * v
- rinf(v) = 1.24 + 3.7 * v + 3.2 * v * v

Parameters
ve1 = -0.75; ve2 = -0.745; ve3 = -0.73; ve4 = -0.74; ve5 = -0.72; ve6 = -0.735; ve7 = -0.71; ve8 = -0.715; vi1 = -0.75; vi1 = -0.71;  = 0.26;  = 0.1
 = 0.1;  = 0.26;  = 0.1; ie = 0.6; gce = 0.1; gci = 0.25; ghe = 4;  = 4;  = 4.1;  = 4.3;  = 4.1;  = 4.2
 = 4.35;  = 4.4;  = 4.05; gsee = 3; gsei = 1.5; gsi = 3;  = 1.5; tse = 2; tsi = 8; w = -0.1; fe1 = 0; se1 = 0
fe2 = 0; se2 = 0; fe3 = 0; se3 = 0; fe4 = 0; se4 = 0; fe5 = 0; se5 = 0; fe6 = 0; se6 = 0; fe7 = 0; se7 = 0
fe8 = 0; se8 = 0; fi1 = 0; si1 = 0; fi2 = 0; si2 = 0; re1 = 0; ce1 = 0; he1 = 0; re2 = 0; ce2 = 0; he2 = 0
re3 = 0; ce3 = 0; he3 = 0; re4 = 0; ce4 = 0; he4 = 0; re5 = 0; ce5 = 0; he5 = 0; re6 = 0; ce6 = 0; he6 = 0
re7 = 0; ce7 = 0; he7 = 0; re8 = 0; ce8 = 0; he8 = 0; ri1 = 0; ci1 = 0; vi2 = 0; ri2 = 0; ci2 = 0

This is Fig5Cup.ode (SBML model, repository matthiaskoenig/sbmlutils).



XPP model
This model was converted from XPP ode format to SBML using sbmlutils-0.1.5a6.
# Kuznetsova and Deth, JCN, 2007 # 10-cell model: 8 E cells (Ve1, Ve2, ...Ve8) and 2 I (Vi1, Vi2) cells # only EE neighbours are connected, all E to I # variables: V-voltage, R-K channel, C-Ca channel, H- Ca dependent K chanel, S,F - synapse # different init condit
init Ve1=-0.75 Ve2=-0.745 Ve3=-0.73 Ve4=-0.74 Ve5=-0.72 Ve6=-0.735 Ve7=-0.71 Ve8=-0.715 init Vi1=-0.75 Vi1=-0.71 init Re[1...8]=0.26 init Ce[1...8]=0.1 init He[1...8]=0.1 init Ri[1...2]=0.26 init Ci[1...2]=0.1
par Ie=0.6 #continuos input in all E cells, canceled in I cells par GCe=0.1, GCi=0.25 par GHe=4.0
par TRe[1]=4.0 par TRe[2]=4.1 par TRe[3]=4.3 par TRe[4]=4.1 par TRe[5]=4.2 par TRe[6]=4.35 par TRe[7]=4.4 par TRe[8]=4.05
# this is time constant for K channel in E cells, it is varied from 6 to 2
par GSee=3. #6/2, 3 par GSei=1.5 #6/4 par GSi=3. #from I to E and I to I par TRi[1..2]=1.5 # the same for in I cells, usualy it is not varied
par TSe=2., TSi=8. #par ESe=0, ESi=-0.75 #excit=0 inhib=-0.75 par W=-0.1
AlE=Se1+Se2+Se3+Se4+Se5+Se6+Se7+Se8 Fe1'=(1./TSe)*(-Fe1+heav(Ve1-W)) Se1'=(1./TSe)*(-Se1+Fe1) Fe2'=(1./TSe)*(-Fe2+heav(Ve2-W)) Se2'=(1./TSe)*(-Se2+Fe2) Fe3'=(1./TSe)*(-Fe3+heav(Ve3-W)) Se3'=(1./TSe)*(-Se3+Fe3) Fe4'=(1./TSe)*(-Fe4+heav(Ve4-W)) Se4'=(1./TSe)*(-Se4+Fe4) Fe5'=(1./TSe)*(-Fe5+heav(Ve5-W)) Se5'=(1./TSe)*(-Se5+Fe5) Fe6'=(1./TSe)*(-Fe6+heav(Ve6-W)) Se6'=(1./TSe)*(-Se6+Fe6) Fe7'=(1./TSe)*(-Fe7+heav(Ve7-W)) Se7'=(1./TSe)*(-Se7+Fe7) Fe8'=(1./TSe)*(-Fe8+heav(Ve8-W)) Se8'=(1./TSe)*(-Se8+Fe8)
AlI=Si1+Si2 Fi1'=(1./TSi)*(-Fi1+heav(Vi1-W)) Si1'=(1./TSi)*(-Si1+Fi1) Fi2'=(1./TSi)*(-Fi2+heav(Vi2-W)) Si2'=(1./TSi)*(-Si2+Fi2)
Ve1'=-Minf(Ve1)*(Ve1-0.5)-26.*Re1*(Ve1+0.95)-GCe*Ce1*(Ve1-1.2)-GHe*He1*(Ve1+0.95)-GSi*(Ve1+0.75)*AlI-GSee*(Ve1+0.0)*Se2+Ie Re1'=(1./TRe1)*(-Re1+Rinf(Ve1)) Ce1'=(1./14.)*(-Ce1+Cinf(Ve1)) He1'=(1./45.)*(-He1+3.*Ce1)
Ve2'=-Minf(Ve2)*(Ve2-0.5)-26.*Re2*(Ve2+0.95)-GCe*Ce2*(Ve2-1.2)-GHe*He2*(Ve2+0.95)-GSi*(Ve2+0.75)*AlI-GSee*(Ve2+0.0)*(Se1+Se3)+Ie Re2'=(1./TRe2)*(-Re2+Rinf(Ve2)) Ce2'=(1./14.)*(-Ce2+Cinf(Ve2)) He2'=(1./45.)*(-He2+3.*Ce2)
Ve3'=-Minf(Ve3)*(Ve3-0.5)-26.*Re3*(Ve3+0.95)-GCe*Ce3*(Ve3-1.2)-GHe*He3*(Ve3+0.95)-GSi*(Ve3+0.75)*AlI-GSee*(Ve3+0.0)*(Se2+Se4)+Ie Re3'=(1./TRe3)*(-Re3+Rinf(Ve3)) Ce3'=(1./14.)*(-Ce3+Cinf(Ve3)) He3'=(1./45.)*(-He3+3.*Ce3)
Ve4'=-Minf(Ve4)*(Ve4-0.5)-26.*Re4*(Ve4+0.95)-GCe*Ce4*(Ve4-1.2)-GHe*He4*(Ve4+0.95)-GSi*(Ve4+0.75)*AlI-GSee*(Ve4+0.0)*(Se3+Se5)+Ie Re4'=(1./TRe4)*(-Re4+Rinf(Ve4)) Ce4'=(1./14.)*(-Ce4+Cinf(Ve4)) He4'=(1./45.)*(-He4+3.*Ce4)
Ve5'=-Minf(Ve5)*(Ve5-0.5)-26.*Re5*(Ve5+0.95)-GCe*Ce5*(Ve5-1.2)-GHe*He5*(Ve5+0.95)-GSi*(Ve5+0.75)*AlI-GSee*(Ve5+0.0)*(Se4+Se6)+Ie Re5'=(1./TRe5)*(-Re5+Rinf(Ve5)) Ce5'=(1./14.)*(-Ce5+Cinf(Ve5)) He5'=(1./45.)*(-He5+3.*Ce5)
Ve6'=-Minf(Ve6)*(Ve6-0.5)-26.*Re6*(Ve6+0.95)-GCe*Ce6*(Ve6-1.2)-GHe*He6*(Ve6+0.95)-GSi*(Ve6+0.75)*AlI-GSee*(Ve6+0.0)*(Se5+Se7)+Ie Re6'=(1./TRe6)*(-Re6+Rinf(Ve6)) Ce6'=(1./14.)*(-Ce6+Cinf(Ve6)) He6'=(1./45.)*(-He6+3.*Ce6)
Ve7'=-Minf(Ve7)*(Ve7-0.5)-26.*Re7*(Ve7+0.95)-GCe*Ce7*(Ve7-1.2)-GHe*He7*(Ve7+0.95)-GSi*(Ve7+0.75)*AlI-GSee*(Ve7+0.0)*(Se6+Se8)+Ie Re7'=(1./TRe7)*(-Re7+Rinf(Ve7)) Ce7'=(1./14.)*(-Ce7+Cinf(Ve7)) He7'=(1./45.)*(-He7+3.*Ce7)
Ve8'=-Minf(Ve8)*(Ve8-0.5)-26.*Re8*(Ve8+0.95)-GCe*Ce8*(Ve8-1.2)-GHe*He8*(Ve8+0.95)-GSi*(Ve8+0.75)*AlI-GSee*(Ve8+0.0)*Se7+Ie Re8'=(1./TRe8)*(-Re8+Rinf(Ve8)) Ce8'=(1./14.)*(-Ce8+Cinf(Ve8)) He8'=(1./45.)*(-He8+3.*Ce8)
Vi1'=-Minf(Vi1)*(Vi1-0.5)-26.*Ri1*(Vi1+0.95)-GCi*Ci1*(Vi1-1.2)-GSi*(Vi1+0.75)*Si2-GSei*(Vi1-0.0)*AlE Ri1'=(1./TRi1)*(-Ri1+Rinf(Vi1)) Ci1'=(1./14.)*(-Ci1+Cinf(Vi1))
Vi2'=-Minf(Vi2)*(Vi2-0.5)-26.*Ri2*(Vi2+0.95)-GCi*Ci2*(Vi2-1.2)-GSi*(Vi2+0.75)*Si1-GSei*(Vi2-0.0)*AlE Ri2'=(1./TRi2)*(-Ri2+Rinf(Vi2)) Ci2'=(1./14.)*(-Ci2+Cinf(Vi2))
Cinf(V)=8.*(V+0.725)^2 Minf(V)=17.8+47.6*V+33.8*V*V Rinf(V)=1.24+3.7*V+3.2*V*V
aux n=(Ve1+Ve2+Ve3+Ve4+Ve5+Ve6+Ve7+Ve8)/8.
#if(Ve1-W>0)then(Q(Ve1-W)=1)else(Q(Ve1-W)=0)
@ METHOD=stiff, TOLERANCE=.00001 @ MAXSTOR=400000, TOTAL=1000, XP=t,YP=n, BELL=0 @ xmin=0.0,xmax=1000,ymin=-1,ymax=0.5 @ DT=0.01, xlo=0.0,ylo=-1.0,xhi=1000,yhi=0.5,bound=30000
done
This file has been produced by sbmlutils.
Copyright © 2017 Matthias Koenig
Redistribution and use of any part of this model, with or without modification, are permitted provided that the following conditions are met:
Redistributions of this SBML file must retain the above copyright notice, this list of conditions and the following disclaimer.
Redistributions in a different form must reproduce the above copyright notice, this list of conditions and the following disclaimer in the documentation and/or other materials provided with the distribution.